MNXR99270: Beta oxidation of long chain fatty acid

Reaction: NADH (MNXM10) + 2,6-dimethylheptanoyl-CoA (MNXM1104111) + acetyl-CoA (MNXM1104266) = 4,8-dimethylnonanoyl-CoA (MNXM1104447) + CoA (MNXM727276) + NAD(+) (MNXM8) + H2O (WATER)
Not balanced or not checked.

The same reaction in each source database:
- BiGG FAOXC11 (Beta oxidation of long chain fatty acid): Acetyl-CoA + H+ + Nicotinamide adenine dinucleotide - reduced + 2,6 dimethylheptanoyl-CoA = Coenzyme A + H2O H2O + Nicotinamide adenine dinucleotide + 4,8 dimethylnonanoyl-CoA
- VMH FAOXC11: Water + Nicotinamide adenine dinucleotide + Coenzyme A + 4,8 dimethylnonanoyl-CoA => h + Nicotinamide adenine dinucleotide - reduced + Acetyl-CoA + 2,6 dimethylheptanoyl-CoA
